# Plxnd1
Organism: Mus musculus
Protein name: Plexin-D1

Receptors in cell-cell communication lists:
- Sema4a (Semaphorin-4A): listed by Baccin 2020; most lists have ligand and receptor the other way round; membrane ligand; curators' verdict: correct; PMID 17318185